Possible Homo sapiens genes, matched automatically to the figure's text: EIF2A, ATF4, ERO1A, DDIT3

Caption: Mechanisms of CHOP-induced apoptosis under prolonged ER stress. Sustained PERK-mediated phosphorylation of eIF2α and increased expression of ATH4 under prolonged stress conditions of the ER lead to CHOP-induced apoptotic cell death through various signaling pathways. CHOP transcriptionally attenuates Bcl-2 anti-apoptotic family of proteins and adversely activates the pro-apoptotic BH3- domain only proteins, such as BIM. Moreover, CHOP directly activates the expression of GADD34 genes, in which the products create a complex with PP1 resulting in dephosphorylation of eIF2α and inhibition of PERK-mediated translational attenuation. CHOP also markedly enhances expression of ERO1α genes. ERO1α, oxidoreductase ER enzyme, generates ER-localized H2O2, thus causing a hyperoxidized environment in the ER lumen. ERO1α also binds to the ER calcium channels IP3R1 and promotes release of calcium ions into the cell cytosol. As a consequence, calcium-sensing enzyme CaMKII is activated, which, in turn, triggers induction of NADPH oxidase subunit 2 (NOX2) and subsequent generation ROS, that through a positive feedback loop causes activation of CaMKII, thereby promoting expression of genes DDIT3 that encode transcription factor CHOP.
Paper: The Role of the PERK/eIF2α/ATF4/CHOP Signaling Pathway in Tumor Progression During Endoplasmic Reticulum Stress. W. Rozpędek, et al. Curr Mol Med. ;16(6):533-544. PMC5008685, Fig. (4)
Pathway figure: CHOP-induced apoptosis under prolonged ER stress
